Organisms with evidence: Escherichia coli K-12 substr. MG1655
Source: MetaCyc

Reactions in order:
1. NADP+ + NADH + H+ [out] <=> NADPH + NAD+ + H+ (EC 7.1.1.1)
   enzyme: pyridine nucleotide transhydrogenase [Escherichia coli], encoded by pntB (b1602) + pntA (b1603); inhibited by N,N'-dicyclohexylcarbodiimide, 4-chloro-7-nitrobenzofurazan (irreversible)
   follows step 3
2. NADP+ + H2O => NAD+ + phosphate (EC 3.1.3.108)
   enzyme: NADP+ phosphatase [Escherichia coli], encoded by phoA (b0383); located in periplasm (sensu Gram-negative Bacteria)
   enzyme: NADP phosphatase, gene not recorded
   enzyme: NADP phosphatase [Haemophilus influenzae], encoded by hel (HI_0693); cofactors: Cu2+; inhibited by EDTA, adenosine 5'-phosphorothioate, molybdate, vanadate
   follows step 3
3. NAD+ + ATP => H+ + NADP+ + ADP (EC 2.7.1.M29, 2.7.1.23)
   enzyme: NAD kinase [Homo sapiens], encoded by NADK (O95544); located in cytosol
   enzyme: NAD kinase [Escherichia coli], encoded by nadK (b2615); cofactors: Mg2+; inhibited by NADPH (allosteric), NADH (allosteric); located in cytosol
   enzyme: NAD kinase, gene not recorded (protein NADK1 subunit)
   enzyme: NAD(+) kinase [Saccharomyces cerevisiae], encoded by YEF1 (YEL041W); activated by Ca2+, Co2+, Mn2+, Mg2+; inhibited by mercuric chloride, Zn2+, Li+, Fe2+, Cu2+, Na+
   enzyme: NAD(+) kinase [Saccharomyces cerevisiae], encoded by UTR1 (YJR049C); activated by Mn2+, Zn2+, Mg2+; inhibited by mercuric chloride, NADPH, p-chloromercuribenzoate
   enzyme: NAD(+) kinase [Saccharomyces cerevisiae], encoded by POS5 (YPL188W)
   enzyme: NAD kinase, gene not recorded; inhibited by trifluoperazine, EDTA
   enzyme: NAD kinase [Arabidopsis thaliana], encoded by NADK1, NADK2
   follows step 1

Genes (11): pntB, pntA, phoA, hel, NADK, nadK, YEF1, UTR1, POS5, NADK1, NADK2

The pathway described above is: NAD phosphorylation and dephosphorylation

Identifier: NADPHOS-DEPHOS-PWY
Pathway class: NAD Metabolism
Expected taxonomic range: Archaea; Metazoa; Bacteria
Key reactions: NADP phosphatase
References: PMID 12142426, 16682646, 18391451, 5543676, 4146187, 17295611, 14660605

Summary:
General Background

The pyridine nucleotide coenzymes nicotinamide adenine dinucleotide (NAD, formerly named DPN) and nicotinamide adenine dinucleotide phosphate (NADP, formerly named TPN) play key roles as cofactors in oxidation-reduction reactions in all living cells. The nicotinamide ring functions as a prosthetic group for these reactions. Their oxidized forms are depicted here as NAD+ and NADP+ due to the positive charge on the nitrogen atom in the nicotinamide ring. Their reduced forms are referred to as NADH and NADPH. Although they appear chemically equivalent, their metabolic roles differ. NAD+ is generally the cofactor for energy-producing oxidation reactions, while NADPH is the cofactor for reductive biosynthetic reactions. The pentose phosphate pathway, the isocitrate dehydrogenase enzyme (Icd) and the PntAB transhydrogenase (see below) are important sources of NADPH (in [PMID 14660605]).

Despite their importance, the regulation of NAD+ phosphorylation and dephosphorylation remains incompletely defined in Escherichia coli. Earlier work on the kinetics of pyridine nucleotide metabolism in Escherichia coli demonstrated that the ratio of NADP+ to NAD+ results largely from the rates of NADP+ and NAD+ interconversion (in [PMID 4146187]).

The reversible reduction of both NAD+ and NADP+ is carried out by the two transhydrogenase isoforms shown in the reaction links. The PntAB product of genes pntA and pntB is located in the inner membrane and also functions as a proton pump. Its physiological function is to catalyze energy-dependent reduction of NADP+ with NADH. The soluble product of gene sthA is thought to function mainly in the reoxidation of NADPH with NAD+. The expression of these two isoforms is modulated by the redox state of cellular metabolism [PMID 14660605]. In [PMID 5543676] and reviewed by Penfound, T. and J.W. Foster in [Neidhardt96] (see below).

About This Pathway

NAD kinases have been characterized in organisms from a variety of taxonomic groups including archaea, eubacteria and eukaryotes (reviewed in [PMID 18391451]). The NAD kinase of Salmonella enterica has been shown to be essential for growth [PMID 16682646] and evidence for its essentiality in Escherichia coli has been presented [PMID 12142426].

In contrast, NADP phosphatases (NADPases) remain poorly characterized despite their important role. Although an NAD kinase homolog in the archaeon Methanocaldococcus jannaschii was shown to also have NADP phosphatase activity, NADP phosphatases from eubacterial and eukaryotic sources still require identification of the genes encoding them and further study of their enzymatic properties. In Escherichia coli the product of cysQ showed high NADP and NADPH phosphatase activities, but kinetic studies of the purified enzyme suggested that it is not the true NADP phosphatase of this organism. Reviewed in [PMID 18391451, 17295611].

Reviewed in Penfound, T. and J.W. Foster (1996) "Biosynthesis and Recycling of NAD", chapter 48, pp. 721-730, in [Neidhardt96].
